Pathway figure: Optogenetic stimulation of the “Zusanli” acupoint alleviates inflammatory pain through active Wnt/Beta-Catenin and MAPK signaling pathway in rats
Paper: Optogenetic stimulation of the “Zusanli” acupoint alleviates inflammatory pain through active Wnt/β-Catenin and MAPK signaling pathway in rats. Rong Chen, et al. Heliyon. 2024 Nov 15;10(21). PMC11566834, F8
Automatic matches of the figure's words to Homo sapiens gene names (unchecked): GRB2, APC, CTNNB1

Caption: Outline of Optogenetic stimulation of the “Zusanli” acupoint alleviated the inflammatory pain through active Wnt/β-Catenin and MAPK signaling pathway in rats
